Artesunate
Homo sapiens, Comparative Toxicogenomics Database, MeSH D000077332

Artesunate results in decreased expression of protein:
- ACTA2, DES, FN1, FTH1, NCOA4, SQSTM1 (PMID 30551460)
- GSTP1, SP1, YY1 (PMID 19513562)
- BCL2 (PMID 24704559)

Artesunate results in decreased expression of mRNA:
- ACTA2, DES, FN1, FTH1, MMP9, NCOA4, SQSTM1 (PMID 30551460)

Artesunate results in increased expression of mRNA:
- ATG12, ATG3, ATG5, TIMP1 (PMID 30551460)
- APOBEC3C (PMID 31664825)

Artesunate results in increased expression of protein:
- CAT, FAS (PMID 19513562)
- APOBEC3C (PMID 31664825)
- BAX (PMID 24704559)
- TP53 (PMID 33259807)

Artesunate results in increased phosphorylation of protein:
- CHEK1, CHEK2, H2AX, RPA2 (PMID 31664825)
- ULK1 (PMID 33002460)

Artesunate affects the localization of protein:
- AIFM1 (PMID 24704559)
- NFE2L2 (PMID 26340163)

Artesunate results in increased cleavage of protein:
- CASP3 (PMID 33002460)
- PARP1 (PMID 24704559)

Artesunate results in increased activity of protein:
- CASP3 (PMID 19513562)

Artesunate affects the expression of protein:
- CASP9 (PMID 24704559)

Artesunate results in decreased activity of protein:
- GPX4 (PMID 30551460)

Artesunate results in increased lipidation of protein:
- MAP1LC3B (PMID 33002460)

Artesunate results in decreased phosphorylation of protein:
- MTOR (PMID 33002460)

Interactions in context:
- Deferoxamine inhibits the reaction [Artesunate results in decreased expression of ACTA2 mRNA] (PMID 30551460)
- APOBEC3C protein promotes the reaction [Artesunate results in increased phosphorylation of CHEK1 protein] (PMID 31664825)
- APOBEC3C protein promotes the reaction [Artesunate results in increased phosphorylation of CHEK2 protein] (PMID 31664825)
- APOBEC3C protein promotes the reaction [Artesunate results in increased phosphorylation of H2AX protein] (PMID 31664825)
- APOBEC3C protein results in increased susceptibility to Artesunate (PMID 31664825)
- Artesunate binds to and results in decreased activity of AR protein (PMID 25752796)
- 3-methyladenine inhibits the reaction [Artesunate results in decreased expression of BCL2 protein] (PMID 33002460)
- acadesine promotes the reaction [Artesunate results in decreased expression of BCL2 protein] (PMID 33002460)
- Acetylcysteine inhibits the reaction [Artesunate results in decreased expression of BCL2 protein] (PMID 33002460)
- dorsomorphin inhibits the reaction [Artesunate results in decreased expression of BCL2 protein] (PMID 33002460)
- Sirolimus promotes the reaction [Artesunate results in decreased expression of BCL2 protein] (PMID 33002460)
- BST1 mRNA results in increased susceptibility to Artesunate (PMID 20144594)
- 3-methyladenine inhibits the reaction [Artesunate results in increased cleavage of CASP3 protein] (PMID 33002460)
- benzyloxycarbonylvalyl-alanyl-aspartyl fluoromethyl ketone inhibits the reaction [Artesunate results in increased cleavage of CASP3 protein] (PMID 33002460)
- Sirolimus promotes the reaction [Artesunate results in increased cleavage of CASP3 protein] (PMID 33002460)
- CAT protein results in decreased susceptibility to Artesunate (PMID 20144594)
- CCT2 mRNA results in decreased susceptibility to Artesunate (PMID 20144594)
- CLIP4 mRNA results in increased susceptibility to Artesunate (PMID 20144594)
- COQ8A mRNA results in decreased susceptibility to Artesunate (PMID 20144594)
- CYP2A6 protein affects the metabolism of Artesunate (PMID 12920490)
- DBH mRNA results in increased susceptibility to Artesunate (PMID 20144594)
- Deferoxamine inhibits the reaction [Artesunate results in decreased expression of DES mRNA] (PMID 30551460)
- Artesunate binds to and results in decreased activity of ESR1 protein (PMID 25752796)
- FLNA mRNA results in increased susceptibility to Artesunate (PMID 20144594)
- Deferoxamine inhibits the reaction [Artesunate results in decreased expression of FN1 mRNA] (PMID 30551460)
- Chloroquine inhibits the reaction [Artesunate results in decreased expression of FTH1 mRNA] (PMID 30551460)
- FZD7 mRNA results in increased susceptibility to Artesunate (PMID 20144594)
- GCLC mRNA affects the susceptibility to Artesunate (PMID 15796179)
- GCLC mRNA results in decreased susceptibility to Artesunate (PMID 15796179)
- GCLM mRNA results in decreased susceptibility to Artesunate (PMID 15796179)
- GSTM4 mRNA affects the susceptibility to Artesunate (PMID 15796179)
- GSTT2 mRNA affects the susceptibility to Artesunate (PMID 15796179)
- GSTZ1 mRNA affects the susceptibility to Artesunate (PMID 15796179)
- ITGB1 mRNA results in increased susceptibility to Artesunate (PMID 20144594)
- 3-methyladenine inhibits the reaction [Artesunate results in increased lipidation of MAP1LC3B protein] (PMID 33002460)
- acadesine promotes the reaction [Artesunate results in increased lipidation of MAP1LC3B protein] (PMID 33002460)
- Acetylcysteine inhibits the reaction [Artesunate results in increased lipidation of MAP1LC3B protein] (PMID 33002460)
- dorsomorphin inhibits the reaction [Artesunate results in increased lipidation of MAP1LC3B protein] (PMID 33002460)
- Sirolimus promotes the reaction [Artesunate results in increased lipidation of MAP1LC3B protein] (PMID 33002460)
- MGST3 mRNA affects the susceptibility to Artesunate (PMID 15796179)
- Chloroquine inhibits the reaction [Artesunate results in decreased expression of MMP9 mRNA] (PMID 30551460)
- MTHFD2 mRNA results in decreased susceptibility to Artesunate (PMID 20144594)
- acadesine promotes the reaction [Artesunate results in decreased phosphorylation of MTOR protein] (PMID 33002460)
- Acetylcysteine inhibits the reaction [Artesunate results in decreased phosphorylation of MTOR protein] (PMID 33002460)
- dorsomorphin inhibits the reaction [Artesunate results in decreased phosphorylation of MTOR protein] (PMID 33002460)
- NACA mRNA results in decreased susceptibility to Artesunate (PMID 20144594)
- NCKAP1 mRNA results in increased susceptibility to Artesunate (PMID 20144594)
- Chloroquine inhibits the reaction [Artesunate results in decreased expression of NCOA4 mRNA] (PMID 30551460)
- 3-methyladenine inhibits the reaction [Artesunate results in increased cleavage of PARP1 protein] (PMID 33002460)
- acadesine promotes the reaction [Artesunate results in increased cleavage of PARP1 protein] (PMID 33002460)
- Acetylcysteine inhibits the reaction [Artesunate results in increased cleavage of PARP1 protein] (PMID 33002460)
- benzyloxycarbonylvalyl-alanyl-aspartyl fluoromethyl ketone inhibits the reaction [Artesunate results in increased cleavage of PARP1 protein] (PMID 33002460)
- dorsomorphin inhibits the reaction [Artesunate results in increased cleavage of PARP1 protein] (PMID 33002460)
- Sirolimus promotes the reaction [Artesunate results in increased cleavage of PARP1 protein] (PMID 33002460)
- Artesunate binds to and results in increased activity of PGR protein (PMID 25752796)
- RPL29P2 mRNA results in decreased susceptibility to Artesunate (PMID 20144594)
- RPL41 mRNA results in decreased susceptibility to Artesunate (PMID 20144594)
- RPL6 mRNA results in decreased susceptibility to Artesunate (PMID 20144594)
- RPL7 mRNA results in decreased susceptibility to Artesunate (PMID 20144594)
- RPS12 mRNA results in decreased susceptibility to Artesunate (PMID 20144594)
- RPS15A mRNA results in decreased susceptibility to Artesunate (PMID 20144594)
- RPS6 mRNA results in decreased susceptibility to Artesunate (PMID 20144594)
- SLC25A19 mRNA results in decreased susceptibility to Artesunate (PMID 20144594)
- Chloroquine inhibits the reaction [Artesunate results in decreased expression of SQSTM1 protein] (PMID 30551460)
- SRSF2 mRNA results in decreased susceptibility to Artesunate (PMID 20144594)
- Chloroquine inhibits the reaction [Artesunate results in increased expression of TIMP1 mRNA] (PMID 30551460)
- Artesunate inhibits the reaction [TPT1 protein binds to TP53 protein] (PMID 33259807)
- Artesunate binds to and results in decreased expression of TPT1 protein (PMID 33259807)
- TPT1 protein affects the susceptibility to Artesunate (PMID 15878303)
- TUFM mRNA results in decreased susceptibility to Artesunate (PMID 20144594)
- acadesine promotes the reaction [Artesunate results in increased phosphorylation of ULK1 protein] (PMID 33002460)
- Acetylcysteine inhibits the reaction [Artesunate results in increased phosphorylation of ULK1 protein] (PMID 33002460)
- dorsomorphin inhibits the reaction [Artesunate results in increased phosphorylation of ULK1 protein] (PMID 33002460)
- ZBTB4 mRNA results in increased susceptibility to Artesunate (PMID 20144594)

Effects on cell and tissue processes:
- 3-methyladenine inhibits the reaction [Artesunate results in increased apoptotic process], in Urinary Bladder, Cell Line, Tumor (PMID 33002460)
- acetyl-aspartyl-glutamyl-valyl-aspartal inhibits the reaction [Artesunate results in increased apoptotic process], in Blood, Cell Line, Tumor (PMID 24704559)
- Acetylcysteine inhibits the reaction [Artesunate results in increased apoptotic process], in Urinary Bladder, Cell Line, Tumor (PMID 33002460)
- Artesunate results in increased apoptotic process, in Blood, Cell Line, Tumor (PMID 24704559)
- Artesunate results in increased apoptotic process, in Blood, Tumor Cells, Cultured (PMID 24704559)
- Artesunate results in increased apoptotic process, in Urinary Bladder, Cell Line, Tumor (PMID 33002460)
- benzyloxycarbonylvalyl-alanyl-aspartyl fluoromethyl ketone inhibits the reaction [Artesunate results in increased apoptotic process], in Urinary Bladder, Cell Line, Tumor (PMID 33002460)
- Sirolimus promotes the reaction [Artesunate results in increased apoptotic process], in Urinary Bladder, Cell Line, Tumor (PMID 33002460)
- Artesunate results in increased autophagosome assembly, in Hepatic Stellate Cells, Cell Line (PMID 30551460)
- Artesunate results in increased autophagy, in Urinary Bladder, Cell Line, Tumor (PMID 33002460)
- Artesunate results in increased cell death, in Hepatic Stellate Cells, Cell Line (PMID 30551460)
- Artesunate results in decreased cell growth, in Lung, Cell Line, Tumor (PMID 31664825)
- Artesunate results in decreased cell population proliferation, in Blood, Cell Line, Tumor (PMID 24704559)
- Artesunate results in decreased cell population proliferation, in Blood, Tumor Cells, Cultured (PMID 24704559)
- Artesunate results in decreased cell population proliferation, in Urinary Bladder, Cell Line, Tumor (PMID 33002460)
- 3-methyladenine inhibits the reaction [Artesunate results in decreased cellular metabolic process], in Urinary Bladder, Cell Line, Tumor (PMID 33002460)
- acadesine promotes the reaction [Artesunate results in decreased cellular metabolic process], in Urinary Bladder, Cell Line, Tumor (PMID 33002460)
- Acetylcysteine inhibits the reaction [Artesunate results in decreased cellular metabolic process], in Urinary Bladder, Cell Line, Tumor (PMID 33002460)
- APOBEC3C protein affects the reaction [Artesunate results in decreased cellular metabolic process], in Lung, Cell Line, Tumor (PMID 31664825)
- Artesunate results in decreased cellular metabolic process, in Hepatic Stellate Cells, Cell Line (PMID 30551460)
- Artesunate results in decreased cellular metabolic process, in Lung, Cell Line, Tumor (PMID 31664825)
- Artesunate results in decreased cellular metabolic process, in MCF-7 Cells (PMID 33259807)
- Artesunate results in decreased cellular metabolic process, in Blood, Cell Line (PMID 33259807)
- Artesunate results in decreased cellular metabolic process, in Ovary, Cell Line (PMID 33259807)
- Artesunate results in decreased cellular metabolic process, in Urinary Bladder, Cell Line, Tumor (PMID 33002460)
- benzyloxycarbonylvalyl-alanyl-aspartyl fluoromethyl ketone inhibits the reaction [Artesunate results in decreased cellular metabolic process], in Urinary Bladder, Cell Line, Tumor (PMID 33002460)
- Chloroquine inhibits the reaction [Artesunate results in decreased cellular metabolic process], in Hepatic Stellate Cells, Cell Line (PMID 30551460)
- Deferoxamine inhibits the reaction [Artesunate results in decreased cellular metabolic process], in Hepatic Stellate Cells, Cell Line (PMID 30551460)
- dorsomorphin inhibits the reaction [Artesunate results in decreased cellular metabolic process], in Urinary Bladder, Cell Line, Tumor (PMID 33002460)
- Sirolimus promotes the reaction [Artesunate results in decreased cellular metabolic process], in Urinary Bladder, Cell Line, Tumor (PMID 33002460)
- Artesunate results in increased ferroptosis, in Hepatic Stellate Cells, Cell Line (PMID 30551460)
- [Artesunate results in increased ferroptosis] which results in increased abundance of Iron, in Hepatic Stellate Cells, Cell Line (PMID 30551460)
- Artesunate results in decreased glutathione biosynthetic process, in Hepatic Stellate Cells, Cell Line (PMID 30551460)
- [Artesunate results in decreased glutathione biosynthetic process] which results in decreased abundance of Glutathione, in Hepatic Stellate Cells, Cell Line (PMID 30551460)
- Chloroquine inhibits the reaction [[Artesunate results in decreased glutathione biosynthetic process] which results in decreased abundance of Glutathione], in Hepatic Stellate Cells, Cell Line (PMID 30551460)
- Deferoxamine inhibits the reaction [Artesunate results in decreased glutathione biosynthetic process], in Hepatic Stellate Cells, Cell Line (PMID 30551460)
- Artesunate results in increased iron ion export across plasma membrane, in Hepatic Stellate Cells, Cell Line (PMID 30551460)
- Chloroquine inhibits the reaction [Artesunate results in increased iron ion export across plasma membrane], in Hepatic Stellate Cells, Cell Line (PMID 30551460)
- Deferoxamine inhibits the reaction [Artesunate results in increased iron ion export across plasma membrane], in Hepatic Stellate Cells, Cell Line (PMID 30551460)
- Artesunate results in increased lipid catabolic process, in Hepatic Stellate Cells, Cell Line (PMID 30551460)
- [Artesunate results in increased lipid catabolic process] which results in increased abundance of Lipid Peroxides, in Hepatic Stellate Cells, Cell Line (PMID 30551460)
- [Artesunate results in increased lipid catabolic process] which results in increased abundance of Malondialdehyde, in Hepatic Stellate Cells, Cell Line (PMID 30551460)
- Chloroquine inhibits the reaction [[Artesunate results in increased lipid catabolic process] which results in increased abundance of Malondialdehyde], in Hepatic Stellate Cells, Cell Line (PMID 30551460)
- Deferoxamine inhibits the reaction [[Artesunate results in increased lipid catabolic process] which results in increased abundance of Malondialdehyde], in Hepatic Stellate Cells, Cell Line (PMID 30551460)
- Artesunate results in decreased mitochondrion organization, in Hepatic Stellate Cells, Cell Line, Mitochondria (PMID 30551460)
- APOBEC3C protein inhibits the reaction [[Artesunate affects mitotic cell cycle] which results in decreased mitotic S phase], in Lung, Cell Line, Tumor (PMID 31664825)
- Artesunate affects mitotic cell cycle, in Lung, Cell Line, Tumor (PMID 31664825)
- [Artesunate affects mitotic cell cycle] which results in decreased mitotic S phase, in Lung, Cell Line, Tumor (PMID 31664825)
- [Artesunate affects mitotic cell cycle] which results in increased mitotic G1 phase, in Lung, Cell Line, Tumor (PMID 31664825)
- [Artesunate affects mitotic cell cycle] which results in increased mitotic G2 phase, in Lung, Cell Line, Tumor (PMID 31664825)
- Artesunate results in decreased NADP biosynthetic process, in Hepatic Stellate Cells, Cell Line (PMID 30551460)
- [Artesunate results in decreased NADP biosynthetic process] which results in decreased abundance of NADP, in Hepatic Stellate Cells, Cell Line (PMID 30551460)
- Deferoxamine inhibits the reaction [[Artesunate results in decreased NADP biosynthetic process] which results in decreased abundance of NADP], in Hepatic Stellate Cells, Cell Line (PMID 30551460)
- Artesunate results in increased protein lipidation, in Hepatic Stellate Cells, Cell Line (PMID 30551460)
- Chloroquine promotes the reaction [Artesunate results in increased protein lipidation], in Hepatic Stellate Cells, Cell Line (PMID 30551460)
- Artesunate results in increased protein localization to nucleus, in Bronchi, Epithelial Cells, Cell Line, Transformed (PMID 26340163)
- Artesunate results in increased reactive oxygen species biosynthetic process, in Hepatic Stellate Cells, Cell Line (PMID 30551460)
- Deferoxamine inhibits the reaction [Artesunate results in increased reactive oxygen species biosynthetic process], in Hepatic Stellate Cells, Cell Line (PMID 30551460)
- Acetylcysteine inhibits the reaction [[Artesunate affects reactive oxygen species metabolic process] which results in increased abundance of Reactive Oxygen Species], in Urinary Bladder, Cell Line, Tumor (PMID 33002460)
- Artesunate affects reactive oxygen species metabolic process, in Urinary Bladder, Cell Line, Tumor (PMID 33002460)
- [Artesunate affects reactive oxygen species metabolic process] which results in increased abundance of Reactive Oxygen Species, in Urinary Bladder, Cell Line, Tumor (PMID 33002460)
- Artesunate results in decreased wound healing, spreading of cells, in Urinary Bladder, Cell Line, Tumor (PMID 33002460)
